Possible Homo sapiens genes, matched automatically to the figure's text: GDNF, GFRA1, RARG
Possible Mus musculus genes, matched automatically to the figure's text: tp, Gdnf, Gfra1, Rarg

Caption: A schematic diagram illustrating Eif2s3y functions in goat SSCs. (a) Schematic diagram of seminiferous tubule transplantation. (b) A proposed model for Eif2s3y activating the downstream ERK signaling pathway to regulate proliferation genes in goat SSCs. This finding may provide an important basis for future works regarding male spermatogenic cell restoration in large animals.
Paper: Eif2s3y Promotes the Proliferation of Spermatogonial Stem Cells by Activating ERK Signaling. Mengfei Zhang, et al. Stem Cells Int. 2021;2021:6668658. PMC7869416, F6
Pathway figure: Schematic diagram illustrating Eif2s3y functions in goat SSCs
